Candidate Homo sapiens genes, from OCR of the figure and alias matching: FGF21, FGF22, FGF23, FGF7, FGFRL1, FRS2, FGF3, FGF18, FGF17, FGF8, GRB2, FGFR2, FGF20, FGF2, FGF9, FGF4, FGF5, FGF6, NRAS, MAPK3, FGF10, FGF11, MAPK1, FGFR3, FGF13, FGFR4, FGF1, HRAS, KRAS, MAPK13, MAPK14, FGF19, FGF12, TERF2IP, FGF16, PTPN11, MAPK12, FGFR1, FGF14, MAPK8, MAPK11, MAPK10, MAPK9

Caption: (A) FGF2-induced activation of FGFR leads to phosphorylation of both Grb2 and Shp2 binding sites on FRS2α. Both the Shp2- and Grb2-mediated pathways were found to lead to activation of MAP kinase via activation of the Ras pathway. Rap1 was not significantly activated. (B) Co-stimulation with FGF2 and ephrin-A1 induced strong and sustained activation of FRS2α. Both the Ras- and Rap1-mediated pathways resulted in quick and robust MAP kinase activation, augmenting self-renewal of NSPCs. (C) Ephrin-A1-induced activation of EphA led to delayed weak activation of MAP kinase, and appeared to be mediated mainly by the Shp2-Ras and Shp2-Rap1 pathways via trans-phosphorylation of FGFR by EphA. Activation of Ras through the EphA-mediated Grb2-Ras pathway was weak. Dotted lines and grey letters indicate decreased signals compared with solid lines and black letters. Two FRS2α molecules are included in the complex to conveniently separate the signal transduction pathways mediated by ephrin/EphA4 and FGF/FGFR. The binding stoichiometry has yet to be studied.
Paper: Trans-Activation between EphA and FGFR Regulates Self-Renewal and Differentiation of Mouse Embryonic Neural Stem/Progenitor Cells via Differential Activation of FRS2α. Takahiro Sawada, et al. PLoS One. 2015;10(5):e0128826. PMC4449203, Fig 6
Pathway figure: Trans-Activation between EphA and FGFR Regulates Self-Renewal and Differentiation of Mouse Embryonic Neural Stem/Progenitor Cells via Differential Activation of FRS2A
